microRNA: hsa-miR-3916
Species: Homo sapiens
Database: miRTarBase
Content: experimentally tested microRNA to target interactions; genes are those of the organism named

Weak evidence from HITS-CLIP, PMID 19536157 (3):
HDGFL3, PCTP, SYNJ2BP

Weak evidence from HITS-CLIP, PMID 23313552 (4):
CYB561, PURB, BAHD1, AQP3

Weak evidence from HITS-CLIP, PMID 23824327 (6):
- DDR2 (discoidin domain receptor tyrosine kinase 2)
- DERL2 (derlin 2)
- PPP1CC (protein phosphatase 1 catalytic subunit gamma)
- RELA (RELA proto-oncogene, NF-kB subunit)
- TENT4B (terminal nucleotidyltransferase 4B)
- TMEM170B (transmembrane protein 170B)

Weak evidence from HITS-CLIP, PMID 27418678 (1):
- NFIC (nuclear factor I C)

Weak evidence from PAR-CLIP, PMID 20371350 (23):
SLC67A2 TMED10 KPNA6 SON CMTM4 RAB6C COA1 GRPEL2 TRIM67 FAM241A IGF1R YAP1 CCDC80 CPNE2 SULT1B1 VAMP8 WRN CPE DIP2A RAB32 COX6B1 ALG14 FHIP1A

Weak evidence from PAR-CLIP, PMID 21572407 (8):
- ASB16 (ankyrin repeat and SOCS box containing 16)
- FMC1-LUC7L2 (FMC1-LUC7L2 readthrough)
- LUC7L2 (LUC7 like 2, pre-mRNA splicing factor)
- PEX11B (peroxisomal biogenesis factor 11 beta)
- PNRC2 (proline rich nuclear receptor coactivator 2)
- RPS6KA3 (ribosomal protein S6 kinase A3)
- SC5D (sterol-C5-desaturase)
- ZNF460 (zinc finger protein 460)

Weak evidence from PAR-CLIP, PMID 22012620 (5):
BCL7A, CECR2, CELF1, FSIP2, ZNF566

Weak evidence from PAR-CLIP, PMID 22100165 (6):
AGPS, ELP2, EMX1, PLA2G5, PYGO1, VNN3P

Weak evidence from PAR-CLIP, PMID 22291592 (1):
- PRR5L (proline rich 5 like)

Weak evidence from PAR-CLIP, PMID 23446348 (11):
CCND2, MRPL51, HDGF, SLC7A1, EIF1AX, FKBP1A, GINS4, TM9SF3, BGN, SRSF4, FERRY3

Weak evidence from PAR-CLIP, PMID 23592263 (70):
AFF2, AMOTL2, ANKRD45, B4GALT1, BACE2, BTF3L4, BTG2, CASKIN1, CCDC86, CD4, CDK2, CTNND1, DNAJB4, DNM2, DUSP7, ENTHD1, FABP3, FARSA, GAP43, GNL1, HIF3A, HMGA1, HSP90AA1, IDH3A, IGDCC4,
IGFBP5, IP6K1, IPMK, LGALS3BP, MANEA, MAP2K7, MID1, MPDU1, NHLRC3, NLRP6, PABPC1L2A, PABPC1L2B, PHF19, PIM3, PIN1, PLEKHM2, PRKAR2A, PRSS16, RAB15, RBM28, RNF217, RPS24, SACK1G, SAMD4B, SDC2,
SFMBT2, SMKR1, SOD2, SPINDOC, SPRED1, TACR3, TBC1D13, THEM6, TMEM43, TTC14, TUBB2A, UCK1, USB1, VCP, WASL, WIPF2, ZC3H10, ZFP91, ZNF134, ZNF444

Weak evidence from PAR-CLIP, PMID 23708386 (1):
EIPR1

Weak evidence from PAR-CLIP, PMID 24398324 (5):
- AMOTL1 (angiomotin like 1)
- KRAS (KRas proto-oncogene, GTPase)
- MDM2 (MDM2 proto-oncogene)
- RNF185 (ring finger protein 185)
- SFT2D2 (SFT2 domain containing 2)

Weak evidence from PAR-CLIP, PMID 26701625 (32):
ACACA, ADGRL1, C1orf115, C1QTNF1, CFL1, CLDN4, CLUH, CTXN1, DBN1, HGS, HNRNPA0, ISCU, ITM2C, KHNYN, NPLOC4, PDGFB, PLEKHM1, POM121C, PRR14L, RHBDF2, RNF187, RPS6KA4, SATB2, SLC26A9, SMG1,
TMEM127, TMEM138, TMEM167A, TRIR, TSKU, TUBB, UBL5

Weak evidence from PAR-CLIP, PMID 27292025 (11):
- ATP6V1E1 (ATPase H+ transporting V1 subunit E1)
- DRG1 (developmentally regulated GTP binding protein 1)
- MAN1A2 (mannosidase alpha class 1A member 2)
- TCP1 (t-complex 1)
- NBPF11 (NBPF member 11)
- UNC5CL (unc-5 family C-terminal like)
- OTUD4 (OTU deubiquitinase 4)
- ERGIC1 (endoplasmic reticulum-golgi intermediate compartment 1)
- FIGN (fidgetin, microtubule severing factor)
- DCBLD2 (discoidin, CUB and LCCL domain containing 2)
- HMGN2 (high mobility group nucleosomal binding domain 2)
